Relations of Homo sapiens TRNP1 in Comparative Toxicogenomics Database, through Pathway Commons
This database curates links between chemicals and genes. Its gene-to-gene pairs are inferred by rule, often only because both genes are linked to the same chemical, so the cited papers may not show a direct effect.

TRNP1 has its expression controlled by NAT10 [PMID 35877022]; NOG [PMID 27188386]; TGFB1 [PMID 30165855].
TRNP1 is affected by 17beta-estradiol [PMID 22574217, 30165855]; 2,3,7,8-tetrachlorodibenzodioxine [PMID 21632981, 22298810]; Arsenic [PMID 25304211, 32525701]; Licochalcone B [PMID 33647349]; N(alpha)-methyl-L-tryptophan [PMID 31054353]; Nicotine [PMID 23825647]; Resveratrol [PMID 23557933]; S-(1,2-dichlorovinyl)-L-cysteine [PMID 35811015]; aflatoxin B1 [PMID 30157460]; all-trans-retinoic acid [PMID 21934132, 23830798]; belinostat [PMID 26272509, 27188386]; benzo[a]pyrene [PMID 21632981, 26238291, 27901495, 30157460, 32234424]; benzo[e]pyrene [PMID 30157460]; bis(2-chloroethyl) sulfide [PMID 25102026]; bisphenol A [PMID 31601247]; cadmium atom [PMID 35301059]; carbamazepine [PMID 25979313]; dorsomorphin [PMID 27188386]; entinostat [PMID 26272509, 27188386]; leflunomide [PMID 28988120]; lipopolysaccharide [PMID 35811015]; methapyrilene [PMID 30157460]; panobinostat [PMID 26272509, 27188386]; paracetamol [PMID 21420995, 29067470]; phenylmercury acetate [PMID 26272509, 27188386].
TRNP1 is affected by progesterone [PMID 21540246]; silicon dioxide [PMID 25895662]; trichostatin A [PMID 24935251, 26272509, 27188386]; tunicamycin [PMID 29453283]; valproic acid [PMID 19101580, 21427059, 23179753, 24383497, 26272509, 27188386 and 2 more]; vorinostat [PMID 26272509, 27188386]; zoledronic acid [PMID 24714768].